MNXR149176: reaction in the MetaNetX namespace

Reaction: a [corrinoid adenosyltransferase] (MNXM1089719) + triphosphate (MNXM332) + adenosylcob(III)yrinate a,c-diamide (MNXM735498) = ATP (MNXM3) + cob(I)yrinate a,c-diamide-[corrinoid adenosyltranferase] (MNXM743833)
Not balanced or not checked.

The same reaction in each source database:
- MetaCyc R344-RXN: 2 ATP + 2 cob(I)yrinate a,c-diamide-[corrinoid adenosyltranferase] + 2 H+ => 2 adenosyl-cob(III)yrinate a,c-diamide + 2 triphosphate + 2 a [corrinoid adenosyltransferase]
